Caption: Arachidonic acid pathway (left panel) with associated impact of aspirin/non-steroidal anti-inflammatory disease (NSAID) therapy and inhibition (right panel). COX-1/2—cyclooxygenase 1/2; PGD2—prostaglandin D2; PGE2—prostaglandin E2; PGF2—prostaglandin F2; PGG2—prostaglandin G2; PGH2—prostaglandin H2; PGI2—prostaglandin I2; TXA2—thromboxane A2; 5-HPETE—5-hydroxyeicosatetranoic acid; LTA4—leukotriene A4; LTB4—leukotriene B4; LTC4—leukotriene C4; LTD4—leukotriene D4; LTE4—leukotriene E4; ASA—acetylsalicylic acid.
Paper: Aspirin Exacerbated Respiratory Disease: Epidemiology, Pathophysiology, and Management. Kevin L. Li, et al. Med Sci (Basel). 2019 Mar;7(3):45. PMC6473909, F1
Pathway figure: Arachidonic acid pathway (left panel) with associated impact of aspirin/non-steroidal anti-inflammatory disease (NSAID) therapy and inhibition (right panel)
